8 reactions in ModelSEED biochemistry, ordered through shared intermediates.

1. ATP + L-Aspartate + Indoleacetate <=> PPi + AMP + H+ + IAA-Asp
  RXN-2946.c, rxn23822; EC 6.3.-.-; dG'0 -8.9 +/- 0.6 kcal/mol (eQuilibrator)
2. IAA-Asp => 2-oxindole-3-acetyl-asp
  RXN-3184.c, rxn23843
3. H2O + Indoleacetate => 2 H+ + 2-indolinone-3-acetate
  RXN-3181.c, rxn23840; dG'0 -5.2 +/- 0.6 kcal/mol (eQuilibrator)
4. 2-indolinone-3-acetate => 3-OH-2-oxindole-3-acetate
  RXN-9130.c, rxn25380
5. 3-OH-2-oxindole-3-acetate + Glucosylated-Glucose-Acceptors <=> Dioxindole-3-Acetyl-3-O-hexoses + Non-Glucosylated-Glucose-Acceptors
  RXN-9131.c, rxn25381
6. (nothing) => IAA-Asp
  unnamed reaction, rxn41433
7. H2O + Indoleacetate + Acceptor <=> 2-indolinone-3-acetate + Donor-H2
  unnamed reaction, rxn43794
8. 3-OH-2-oxindole-3-acetate + Glucosylated-Glucose-Acceptors <=> 3-(-O-beta-glucosyl)-dioxindole-3-acetate
  unnamed reaction, rxn46577

These steps belong to the MetaCyc pathway indole-3-acetate inactivation VII.
Classes: Indole-3-acetate Inactivation; Inactivation; Activation/Inactivation/Interconversion